Organism: Homo sapiens

Regulation collected from pathway and interaction resources:
TAL1 (T-cell acute lymphocytic leukemia protein 1) induces transcription of [this gene product] [ENCODE-proximal, ExTRI, NTNU.Curated, PAZAR, Pavlidis2021, DoRothEA confidence D; PMID 23319051, 21795385]
hsa-miR-27a targets the mRNA of [this gene product] [miRTarBase; PMID 33280497]
Binding partners, no direction known: COPS6 [HPRD, SPIKE; PMID 16169070]; PDZK1 [HINT, HPRD, Lit-BM-17; PMID 12754212, 12837682, 14531806, 9461128]; UTP14A [HPRD, SPIKE; PMID 16169070]

Intercellular roles and location: intracellular, plasma membrane, plasma membrane transmembrane, transmembrane, transmembrane predicted

Target: PDZK1IP1
Identifier: Q13113
Protein name: PDZK1-interacting protein 1